Cytosolic nonspecific dipeptidase (Carnosine dipeptidase 2, cndp2, UniProt A3KQX1)

Organism: not recorded

Reactions catalysed
Carnosine + Water => β-Alanine + L-Histidine